Regulon: PtsR regulon
Organism: Bifidobacterium breve DSM 20213
Source: RegPrecise 3
Regulator type: Transcription factor
Size: 3 genes in 2 operons
Method: comparative genomics reconstruction; positions are relative to the first gene's start codon
Biological process: Carbohydrate metabolism
Regulator family: LacI
Regulator locus tag: BIFBRE_01975
Regulog: PtsR - Bifidobacteriaceae

Regulated operons:
Operon ptsI
  Site: TCCAGAAAACGATTACCGTT at -164 (score 5.9)
  ptsI (BIFBRE_01978): PTS system, enzyme I
Operon hpr-ptsR
  Site: AACGGTAATCGTTTTCTGGA at -74 (score 5.9)
  hpr (BIFBRE_01976): Phosphotransferase system, phosphocarrier HPr protein
  ptsR (BIFBRE_01975): Transcriptional regulator of general components of PTS, LacI family
